Subunit: ALYREF
Organism: Homo sapiens

Complexes listed under this subunit:
1. HT_SC_Cluster359: OPA1, ALYREF [Compleat]